# NDUFA13 (NADH:ubiquinone oxidoreductase subunit A13)

Organism: Homo sapiens
Source: CollecTRI2
Regulator class: candidate transcription cofactor
Content: signed links from curated resources and from text mining of abstracts (ExTRI2); counts in brackets are statements of an increase or a decrease

Activated targets (12):
- STAT5A (signal transducer and activator of transcription 5A): ExTRI2; PMID 27391226
- HTRA2 (HtrA serine peptidase 2): ExTRI2 (2 up, 0 down); PMID 33650635
- CDH2 (cadherin 2): ExTRI2; PMID 34590585
- IFNG (interferon gamma): ExTRI2 (3 up, 0 down); PMID 33163248
- PAG1 (phosphoprotein membrane anchor with glycosphingolipid microdomains 1): ExTRI2 (2 up, 0 down); PMID 23851499
- CYP11A1 (cytochrome P450 family 11 subfamily A member 1): ExTRI2; PMID 35312628
- RCAN3 (regulator of calcineurin 3): ExTRI2; PMID 27391226
- STAR (steroidogenic acute regulatory protein): ExTRI2; PMID 35312628
- KRT8 (keratin 8): ExTRI2; PMID 34590585
- SRC (SRC proto-oncogene, non-receptor tyrosine kinase): ExTRI2; PMID 23851499
- TP53 (tumor protein p53): ExTRI2 (2 up, 1 down); PMID 26458285, 25575809, 21765936
- OLFM4 (olfactomedin 4): ExTRI2; PMID 17270022

Repressed targets (39):
- ACACA (acetyl-CoA carboxylase alpha): ExTRI2; PMID 28443075
- ACTA2 (actin alpha 2, smooth muscle): ExTRI2; PMID 33963711
- ADGRE1 (adhesion G protein-coupled receptor E1): ExTRI2; PMID 33509753
- AKT1 (AKT serine/threonine kinase 1): ExTRI2; PMID 25550785
- BCL2 (BCL2 apoptosis regulator): ExTRI2 (0 up, 3 down); PMID 28926927, 29306209, 27677346
- BECN1 (beclin 1): ExTRI2; PMID 36387896
- BNIP3 (BCL2 interacting protein 3): ExTRI2; PMID 36387896
- CASP1 (caspase 1): ExTRI2 (1 up, 1 down); PMID 34906422, 34907600
- CCND1 (cyclin D1): ExTRI2 (0 up, 3 down); PMID 28926927, 29306209, 26458285
- CDH1 (cadherin 1): ExTRI2; PMID 17823279
- CDK4 (cyclin dependent kinase 4): ExTRI2; PMID 20522552
- FASN (fatty acid synthase): ExTRI2; PMID 28443075
- HIF1A (hypoxia inducible factor 1 subunit alpha): ExTRI2 (0 up, 3 down); PMID 23580587, 26810068
- IL11 (interleukin 11): ExTRI2; PMID 27346638
- IL17A (interleukin 17A): ExTRI2; PMID 33163248
- IL1B (interleukin 1 beta): ExTRI2 (1 up, 3 down); PMID 36387896, 27258062, 34906422, 34907600
- IL33 (interleukin 33): ExTRI2 (0 up, 2 down); PMID 36990300
- IL6 (interleukin 6): ExTRI2; PMID 36387896
- MAP1LC3B (microtubule associated protein 1 light chain 3 beta): ExTRI2; PMID 36387896
- MAPK1 (mitogen-activated protein kinase 1): ExTRI2 (0 up, 2 down); PMID 26810068
- MMP2 (matrix metallopeptidase 2): ExTRI2 (0 up, 2 down); PMID 25955394, 26458285
- MMP9 (matrix metallopeptidase 9): ExTRI2 (1 up, 4 down); PMID 29306209, 27677346, 25955394, 26458285, 33963711
- MPO (myeloperoxidase): ExTRI2; PMID 33509753
- NFATC1 (nuclear factor of activated T cells 1): ExTRI2; PMID 27391226
- NLRP3 (NLR family pyrin domain containing 3): ExTRI2; PMID 34906422
- PLAU (plasminogen activator, urokinase): ExTRI2 (0 up, 2 down); PMID 20478305, 25955394
- PRKAA1 (protein kinase AMP-activated catalytic subunit alpha 1): ExTRI2; PMID 35908189
- PTPRC (protein tyrosine phosphatase receptor type C): ExTRI2; PMID 33509753
- PXN (paxillin): ExTRI2; PMID 17823279
- PYCARD (PYD and CARD domain containing): ExTRI2; PMID 34906422
- RAD23B (RAD23 nucleotide excision repair protein B): ExTRI2 (0 up, 2 down); PMID 31531888
- SREBF1 (sterol regulatory element binding transcription factor 1): ExTRI2; PMID 28443075
- STAT3 (signal transducer and activator of transcription 3): ExTRI2 (3 up, 16 down); PMID 31527330, 29306209, 27258062, 12867595, 28926927, 25955394, 27346638, 27391226 and 10 more
- TIMP1 (TIMP metallopeptidase inhibitor 1): ExTRI2; PMID 33963711
- TNF (tumor necrosis factor): ExTRI2 (0 up, 2 down); PMID 36387896, 27258062
- ULK1 (unc-51 like autophagy activating kinase 1): ExTRI2; PMID 35908189
- VEGFA (vascular endothelial growth factor A): ExTRI2 (0 up, 3 down); PMID 20478305, 25955394, 26458285
- WT1 (WT1 transcription factor): ExTRI2 (1 up, 2 down); PMID 34590585
- XIAP (X-linked inhibitor of apoptosis): ExTRI2; PMID 17297443

Targets with no sign in the literature, given a negative sign by the database's default rules (1):
- CDKN2A (cyclin dependent kinase inhibitor 2A): ExTRI2; PMID 20522552
